Type: protein
Organism: Homo sapiens

Targets:
1. [this protein] up-regulates Chemoattraction_of_axon (phenotype) (indirect). PMID 15363394
2. [this protein] up-regulates the activity of ALOX5 by phosphorylation at Ser272. PMID 18978352
3. [this protein] up-regulates AMPA (protein family) by phosphorylation. PMID 12536214
4. [this protein] up-regulates the activity of ATP2A2 by phosphorylation at Ser38. PMID 7929371
5. [this protein] up-regulates the activity of CACNA1S by phosphorylation at Ser1575. PMID 20937870
6. [this protein] up-regulates [this protein] by phosphorylation at Thr286. PMID 1849884
7. [this protein] up-regulates the activity of CD44 by phosphorylation at Ser706. PMID 11463356
8. [this protein] up-regulates CD44 by phosphorylation at Ser706. PMID 9580567
9. [this protein] up-regulates the activity of CEBPB by phosphorylation at Ser325. PMID 1314426
10. [this protein] up-regulates CHAT by phosphorylation at Thr574. PMID 12486117
11. [this protein] up-regulates the activity of CLCN3 by phosphorylation at Ser109. PMID 14754994
12. [this protein] up-regulates the activity of CYLD by phosphorylation at Ser772, Ser362. PMID 24614225
13. [this protein] up-regulates the activity of FBXO43 by phosphorylation at Ser192. PMID 16407128
14. [this protein] up-regulates GFPT1 by phosphorylation at Ser261. PMID 17941647
15. [this protein] up-regulates the activity of GLO1 by phosphorylation at Thr107. PMID 32966793
16. [this protein] up-regulates GRIA4 by phosphorylation at Ser862. PMID 12536214
17. [this protein] up-regulates the activity of GRIN2B by phosphorylation at Ser1303. PMID 8940188
18. [this protein] up-regulates the activity of HSF1 by phosphorylation at Ser230. PMID 11447121
19. [this protein] up-regulates the activity of ID1 by phosphorylation at Ser36. PMID 29079782
20. [this protein] up-regulates the activity of ITGB1BP1 by phosphorylation at Thr38. PMID 9813144
21. [this protein] up-regulates ITPKA by phosphorylation at Thr311. PMID 9155020
22. [this protein] up-regulates the activity of NOX5 by phosphorylation at Ser521. PMID 21642394
23. [this protein] up-regulates PEA15 by phosphorylation at Ser116. PMID 15916534
24. [this protein] up-regulates PTK2 by phosphorylation at Ser843. PMID 15845548
25. [this protein] up-regulates RIMS1 by phosphorylation at Ser242, Ser288. PMID 12871946
26. [this protein] up-regulates the activity of SCN5A by phosphorylation at Ser516, Thr594, Ser571. PMID 33410863
27. [this protein] up-regulates the activity of SCN8A by phosphorylation at Ser641, Thr642, Ser561. PMID 32611770
28. [this protein] up-regulates the activity of SRF by phosphorylation at Ser103, Thr160. PMID 10753652
29. [this protein] up-regulates the activity of SYNGAP1 by phosphorylation at Ser1138, Ser1073, Ser779, Thr1077, Ser780. PMID 14970204, PMID 15358237
30. [this protein] up-regulates TH by phosphorylation at Ser19. PMID 1680128
31. [this protein] down-regulates the activity of ANKS1B by phosphorylation. PMID 27477489
32. [this protein] down-regulates CACNA1B by phosphorylation at Ser2120. PMID 16982421
33. [this protein] down-regulates the activity of CACNA1H by phosphorylation at Ser2137. PMID 38001892
34. [this protein] down-regulates CALD1 by phosphorylation at Ser643, Ser656. PMID 2170388
35. [this protein] down-regulates [this protein] by phosphorylation at Thr306, Thr305, Ser314. PMID 1324926
36. [this protein] down-regulates CREB1 by phosphorylation at Ser142. PMID 9668047, PMID 11013247, PMID 11970864
37. [this protein] down-regulates the activity of DAGLA by phosphorylation at Ser782, Ser808. PMID 23502535
38. [this protein] down-regulates the activity of DLG1 by phosphorylation at Ser232. PMID 12933808
39. [this protein] destabilizes DLGAP1 by phosphorylation at Ser356. PMID 23143515
40. [this protein] down-regulates the activity of EGFR by phosphorylation at Ser1070, Ser1064, Ser768, Ser1071, Ser1120, Ser1081, Ser1166. PMID 10347170
41. [this protein] down-regulates ETS1 by phosphorylation at Ser251, Ser285, Ser282, Ser257. PMID 12475968
42. [this protein] down-regulates ETS2 by phosphorylation at Ser310, Ser246, Ser313. PMID 19182667
43. [this protein] down-regulates GABBR1 by phosphorylation at Ser868. PMID 20643921
44. [this protein] down-regulates the activity of GFAP by phosphorylation at Ser38, Ser13, Ser17, Ser393. PMID 7822264
45. [this protein] down-regulates the activity of HOMER (protein family) by phosphorylation. PMID 18480293
46. [this protein] down-regulates the activity of HOMER3 by phosphorylation at Ser176, Ser159, Ser120. PMID 18480293
47. [this protein] down-regulates HRH1 by phosphorylation at Ser398, Thr140. PMID 15107581
48. [this protein] down-regulates LIPE by phosphorylation at Ser855. PMID 9636039
49. [this protein] down-regulates the activity of MAPT by phosphorylation at Ser552, Thr548, Ser579. PMID 10090741
50. [this protein] down-regulates MAPT by phosphorylation. PMID 15621017
51. [this protein] down-regulates NCOR2 by phosphorylation at Ser2426. PMID 22888005
52. [this protein] down-regulates the activity of NOS1 by phosphorylation at Ser852. PMID 10400690
53. [this protein] down-regulates OPRM1 by phosphorylation at Ser270, Ser268, Thr372. PMID 10908300
54. [this protein] down-regulates the activity of PKD2L1 by phosphorylation at Thr591. PMID 37193065
55. [this protein] destabilizes PTTG1 by phosphorylation at Thr66, Ser87, Ser89, Ser31. PMID 24781523
56. [this protein] down-regulates RCHY1 by phosphorylation at Thr154, Ser155. PMID 17568776
57. [this protein] down-regulates the activity of SLN by phosphorylation at Thr5. PMID 23455424
58. [this protein] down-regulates SMAD2 by phosphorylation at Ser240, Ser260, Ser110; target in SMAD2/SMAD4. PMID 11027280
59. [this protein] down-regulates STMN1 by phosphorylation at Ser16. PMID 16982419, PMID 9686569
60. [this protein] acts, with unknown effect, on KRT18 by phosphorylation at Ser53. PMID 7523419
61. [this protein] acts, with unknown effect, on LRRC7 by phosphorylation at Ser1439. PMID 11160423
62. [this protein] acts, with unknown effect, on NOX5 by phosphorylation at Ser547, Thr540, Ser548, Ser544. PMID 21642394
63. [this protein] acts, with unknown effect, on PDC by phosphorylation at Ser54, Ser73. PMID 11331285

Regulator: CAMK2A
Identifier: Q9UQM7
Protein name: Calcium/calmodulin-dependent protein kinase type II subunit alpha